Organism: Bifidobacterium longum (strain NCC 2705)

Sub-pathway: AMP from ADP
Step 1 of 1: Adenylate kinase, gene adk (BL1601), UniProt Q8G3Z8, EC 2.7.4.3
  AMP + ATP = 2 ADP [RHEA:12973]
  Location: Cytoplasm
  Evidence for the pathway: by sequence model

Sub-pathway: AMP from adenine
Step 1 of 1: Adenine phosphoribosyltransferase, gene apt (BL0731), UniProt Q8G6B5, EC 2.4.2.7
  AMP + diphosphate = 5-phospho-alpha-D-ribose 1-diphosphate + adenine [RHEA:16609]
  Location: Cytoplasm
  Evidence for the pathway: by sequence model

Pathway: AMP biosynthesis via salvage pathway (purine metabolism) in Bifidobacterium longum (strain NCC 2705).
